TAP-GLU (cpd29586) in ModelSEED biochemistry

Formed in:
- H2O + TAP-GLN <=> NH3 + TAP-GLU (rxn27755, EC 3.5.1.-)
- H2O + TAP-GLUME <=> Methanol + TAP-GLU (rxn27988, EC 3.1.1.-)
Consumed in:
- S-Adenosyl-L-methionine + TAP-GLU <=> S-Adenosyl-homocysteine + TAP-GLUME (rxn27759, EC 2.1.1.-)